ARHGAP22: pathway-derived functional interactions
Reactome functional interaction network. Organism: Homo sapiens.

ARHGAP22 acts on [catalysis] CDC42, RAC1.
ARHGAP22 is acted on by [expression control] GATA2.